# GRIN1+GRIN2A
Organism: Homo sapiens
Identifier: complex of Q05586_Q12879

Regulation collected from pathway and interaction resources:
1. GLS2+SLC17A6 complex acts on GRIN1+GRIN2A [CellChatDB, CellPhoneDB; PMID 24155668, 31776169, 32594024]
2. GLS2+SLC17A7 complex acts on GRIN1+GRIN2A [CellChatDB, CellPhoneDB; PMID 24155668, 31776169, 32594024]
3. GLS2+SLC17A8 complex acts on GRIN1+GRIN2A [CellChatDB, CellPhoneDB; PMID 24155668, 31776169, 32594024]
4. GLS2+SLC1A1 complex acts on GRIN1+GRIN2A [CellChatDB, CellPhoneDB; PMID 24155668, 31776169, 32594024]
5. GLS2+SLC1A2 complex acts on GRIN1+GRIN2A [CellChatDB, CellPhoneDB; PMID 24155668, 31776169, 32594024]
6. GLS2+SLC1A3 complex acts on GRIN1+GRIN2A [CellChatDB, CellPhoneDB; PMID 24155668, 31776169, 32594024]
7. GLS2+SLC1A6 complex acts on GRIN1+GRIN2A [CellChatDB, CellPhoneDB; PMID 24155668, 31776169, 32594024]
8. GLS2+SLC1A7 complex acts on GRIN1+GRIN2A [CellChatDB, CellPhoneDB; PMID 24155668, 31776169, 32594024]
9. GLS+SLC17A6 complex acts on GRIN1+GRIN2A [CellChatDB, CellPhoneDB; PMID 24155668, 31776169, 32594024]
10. GLS+SLC17A7 complex acts on GRIN1+GRIN2A [CellChatDB, CellPhoneDB; PMID 24155668, 31776169, 32594024]
11. GLS+SLC17A8 complex acts on GRIN1+GRIN2A [CellChatDB, CellPhoneDB; PMID 24155668, 31776169, 32594024]
12. GLS+SLC1A1 complex acts on GRIN1+GRIN2A [CellChatDB, CellPhoneDB; PMID 24155668, 31776169, 32594024]
13. GLS+SLC1A2 complex acts on GRIN1+GRIN2A [CellChatDB, CellPhoneDB; PMID 24155668, 31776169, 32594024]
14. GLS+SLC1A3 complex acts on GRIN1+GRIN2A [CellChatDB, CellPhoneDB; PMID 24155668, 31776169, 32594024]
15. GLS+SLC1A6 complex acts on GRIN1+GRIN2A [CellChatDB, CellPhoneDB; PMID 24155668, 31776169, 32594024]
16. GLS+SLC1A7 complex acts on GRIN1+GRIN2A [CellChatDB, CellPhoneDB; PMID 24155668, 31776169, 32594024]
17. DLG3 (MAGUK scaffold protein DLG3) activates GRIN1+GRIN2A [SIGNOR; PMID 32904533]
18. Signalling regulators without a cited paper, each activates GRIN1+GRIN2A: DLG4 [KEGG-MEDICUS]

Intercellular roles and location: cell surface, ion channel, plasma membrane, receptor, transmembrane, transporter